A KEGG ortholog group

[Functional classification]
- KEGG Orthology (KO) > Brite Hierarchies > Protein families: genetic information processing > Transcription factors
- Transcription factors > Eukaryotic type > Helix-turn-helix > Homeo domain ANTP: HOXL

The ortholog described above: homeobox protein abdominal-B and related proteins
KEGG ortholog K09300
Symbol: ABDB

[Genes in model organisms]
- Drosophila melanogaster (fruit fly): Abd-B
- Caenorhabditis elegans (nematode): egl-5, php-3
